A drug

## Properties
  Formula: C20H25NO2
  Exact mass: 311.1885
  Mol weight: 311.42

## Efficacy
  Anti-endometriosis, Contraceptive, Replenisher (progesterone), Progesterone receptor agonist

## Targets
  NR3C3 (PGR)

## Pathways of the targets
  Oocyte meiosis (hsa04114)
  Progesterone-mediated oocyte maturation (hsa04914)
  Estrogen signaling pathway (hsa04915)

## Metabolism
  Enzyme: CYP3A4

## Interactions
  Drug interaction

## Class
  Hormonal agent
  DG02004  Progesterone
  DG01666  Progesterone receptor agonist
  Metabolizing enzyme substrate
  DG01633  CYP3A/CYP3A4 substrate
  DG02913  CYP3A4 substrate

The drug described above: Dienogest (JAN/USAN/INN)
KEGG drug D03799
Also called: Endometrion (TN)

## Classification
  Anatomical Therapeutic Chemical (ATC) classification > G GENITO URINARY SYSTEM AND SEX HORMONES > G03 SEX HORMONES AND MODULATORS OF THE GENITAL SYSTEM > G03D PROGESTOGENS > G03DB Pregnadien derivatives > G03DB08 Dienogest
  Therapeutic category of drugs in Japan > 2  Agents affecting individual organs > 24  Hormones > 249  Miscellaneous > 2499  Others
  Drug groups > Hormonal agent > DG02004  Progesterone
  Drug groups > Hormonal agent > DG01666  Progesterone receptor agonist
  Drug groups > Metabolizing enzyme substrate > DG01633  CYP3A/CYP3A4 substrate > DG02913  CYP3A4 substrate
  Drug classes > Endocrine and hormonal agent > DG02004  Progesterone
  Target-based classification of drugs > Nuclear receptors > Estrogen like receptors > 3-Ketosteroid receptor > NR3C3 (PGR)
  New drug approvals in Japan [br08318.html] > Drugs with new active ingredients
  Drug metabolizing enzymes and transporters [br08309.html] > Drug metabolizing enzymes

## Comment
  Pregnadiene derivative
  Therapeutic category: 2499
  ATC code: G03DB08
  Product: D03799<JP>
  Product (mixture): D10461<US>

## Cross-references
  CAS: 65928-58-7
  PubChem: 17397887
  LigandBox: D03799
  NIKKAJI: J23.763I
